# ROM2

Organism: Saccharomyces cerevisiae S288C
Source: Gene Ontology annotations (SGD)

Targets (1):
- RHO1 (S000006369), Rho family GTPase RHO1: target of guanyl-nucleotide exchange factor activity, physical interaction, PMID 8641285

Regulator gene: S000004363, Rho family guanine nucleotide exchange factor ROM2
